Identification and Molecular Characterization of the Operon Required for L-Asparagine Utilization in Corynebacterium glutamicum
Identification and Molecular Characterization of the Operon Required for L-Asparagine Utilization in Corynebacterium glutamicum. Koichi Toyoda, et al. Microorganisms. 2022 May;10(5):1002. PMC9145765, F1

(a) Metabolic pathway of L-asparagine and L-aspartate in Corynebacterium glutamicum strain R. Proteins encoded by the ans gene cluster (b) are shown in the corresponding colors. AnsA1 and AnsA2: asparaginase; AspA1 and AspA2: aspartase; Fum: fumarase; AspB: L-aspartate aminotransferase; Mqo: malate:quinone oxidoreductase; Mdh: malate dehydrogenase; MQ: menaquinone; and MQH2: menaquinol. (b) The ans gene cluster.
